CDP-ribitol biosynthesis

Organisms with evidence: Bacillus spizizenii str. W23, Staphylococcus aureus, Streptococcus pneumoniae, Homo sapiens
Source: MetaCyc
The source copy stores no step order; order and directions below are inferred from shared metabolites.

Steps:
1. D-ribulose 5-phosphate + NADPH + H+ => D-ribitol 5-phosphate + NADP+ (EC 1.1.1.405; RIBITOL-5-PHOSPHATE-2-DEHYDROGENASE-RXN)
   enzyme: ribitol-5-phosphate 1-dehydrogenase [Bacillus subtilis], encoded by tarJ (BSUW23_17570)
   enzyme: ribitol-5-phosphate 1-dehydrogenase [Staphylococcus aureus], encoded by tarJ (SAOUHSC_00226)
   enzyme: ribitol-5-phosphate 1-dehydrogenase [Streptococcus pneumoniae], encoded by tarJ (spr1148)
2. CTP + D-ribitol 5-phosphate + H+ => CDP-ribitol + diphosphate (EC 2.7.7.40; 2.7.7.40-RXN)
   enzyme: ribitol-5-phosphate cytidylyltransferase [Staphylococcus aureus], encoded by tarI (SAOUHSC_00225)
   enzyme: ribitol-5-phosphate cytidylyltransferase [Streptococcus pneumoniae], encoded by tarI (spr1149)
   enzyme: D-ribitol-5-phosphate cytidylyltransferase [Homo sapiens], encoded by ISPD (A4D126)
   enzyme: ribitol-5-phosphate cytidylyltransferase [Bacillus subtilis], encoded by tarI (BSUW23_17565)

Genes (3): tarJ, tarI, ISPD

Identifier: PWY-8416
Pathway class: Nucleotide-Alditol Biosynthesis
Expected taxonomic range: Bacteria
